# Nrp1+Nrp2+Plxnd1
Organism: Mus musculus

Ligands in cell-cell communication lists:
- Sema3c (Semaphorin-3C): listed by CellChatDB v2, LIANA mouse consensus; SEMA3 signalling; secreted signaling; PMID 27533782